ACSL5 (Homo sapiens): relations recorded in Comparative Toxicogenomics Database
Pathway Commons computed the links between genes from records about chemicals. Many just mean that two genes share a chemical or a treatment in the cited papers.

ACSL5 catalyses a step that precedes the step catalysed by F2 [PMID 2030746, 32347412, 35288162]; GJA1 [PMID 17687502, 32347412]; INS [PMID 32347412]; OAS1 [PMID 15732009, 32347412]; PANX1 [PMID 19213873, 32347412].
ACSL5 controls production of ATP [PMID 32347412].
ACSL5 has its expression controlled by BMP4 [PMID 34480604]; EGF [PMID 34480604]; FGF1 [PMID 34480604]; FGF2 [PMID 34480604]; FGF9 [PMID 34480604]; HGF [PMID 34480604]; INHBA [PMID 34480604]; PPARA [PMID 19710929]; TGFB1 [PMID 30165855]; WNT3A [PMID 34480604].
ACSL5 is affected by 17beta-estradiol [PMID 20106945, 30165855, 32145629]; 2,3,7,8-tetrachlorodibenzodioxine [PMID 19692669, 20106945, 21215274, 21570461, 21632981, 22298810 and 2 more]; 3,3',4,4',5-pentachlorobiphenyl [PMID 19692669, 23196670]; 4,4'-sulfonyldiphenol [PMID 25470364, 26606162, 27685785]; BKM120 [PMID 36139627]; Bisphenol B [PMID 34186270]; CGP 52608 [PMID 28238834]; CHIR 99021 [PMID 34480604]; GW 4064 [PMID 30611723]; GW 7647 [PMID 30611723, 31628012]; L-ascorbic acid [PMID 34480604]; L-ascorbic acid 2-phosphate [PMID 34480604]; N(alpha)-methyl-L-tryptophan [PMID 31054353]; O-methyleugenol [PMID 32234424]; XAV939 [PMID 34480604]; aflatoxin B1 [PMID 20106945]; aristolochic acid A [PMID 33212167]; arotinoid acid [PMID 34480604]; azathioprine [PMID 22623647]; belinostat [PMID 27188386]; benzo[a]pyrene [PMID 19770486, 20106945, 22228805, 22316170, 27901495, 32234424]; bisphenol A [PMID 34186270]; bisphenol F [PMID 34186270]; copper(II) sulfate [PMID 19549813]; cortisol [PMID 34480604].
ACSL5 is affected by cyclosporin A [PMID 20106945, 25562108, 27989131]; dexamethasone [PMID 25047013]; doxorubicin [PMID 29803840]; farnesol [PMID 30611723]; hexadecanoic acid [PMID 32347412]; isotretinoin [PMID 20436886]; methylmercury chloride [PMID 28001369]; nickel sulfate [PMID 22714537]; obeticholic acid [PMID 27939613]; oleic acid [PMID 30611723]; paracetamol [PMID 21420995, 25704631, 26690555, 29067470, 33387578]; pirinixic acid [PMID 19710929]; potassium chromate [PMID 22714537]; quercetin [PMID 21632981]; sotorasib [PMID 36139627]; tolcapone [PMID 29688484]; trametinib [PMID 36139627]; valproic acid [PMID 21427059, 24489787, 28001369, 29501571]; zoledronic acid [PMID 24714768].
ACSL5 is in a complex with RORA.